Relations of Homo sapiens CCSER1 in Comparative Toxicogenomics Database, through Pathway Commons
Gene-to-gene relations here were derived automatically, often by joining two papers through a shared chemical. They need not mean that one gene acts on the other.

CCSER1 has its expression controlled by NOG [PMID 27188386].
CCSER1 is affected by Arsenic [PMID 25304211]; FR900359 [PMID 37730182]; O-methyleugenol [PMID 32234424]; aflatoxin B1 [PMID 27153756, 30157460]; all-trans-retinoic acid [PMID 23724009]; aristolochic acid A [PMID 33212167]; benzo[a]pyrene [PMID 27901495, 30157460, 32234424]; benzo[e]pyrene [PMID 30157460]; bisphenol A [PMID 31601247]; clothianidin [PMID 31626844]; dorsomorphin [PMID 27188386]; ethylparaben [PMID 37690743]; fulvestrant [PMID 31601247]; malathion [PMID 37047231]; methapyrilene [PMID 30157460]; thimerosal [PMID 27188386]; trichostatin A [PMID 24935251]; valproic acid [PMID 26272509, 27188386, 29154799].